Eomes (MGI:MGI:1201683)
GO-CAM causal activity model. Organism: Mus musculus.

Annotated activities:
- Eomes has RNA polymerase II transcription regulatory region sequence-specific DNA binding [direct assay: PMID 20176728]
- Eomes has chromatin binding [direct assay: PMID 21822279]
- Eomes acts causally upstream of or within trophectodermal cell differentiation (results in acquisition of features of trophectodermal cell) [direct assay: PMID 16325584]
- Eomes acts causally upstream of or within positive regulation of transcription by RNA polymerase II [sequence orthology: PMID 21245162]
- Eomes acts causally upstream of or within endodermal cell fate specification [mutant phenotype: PMID 21245162]
- Eomes acts causally upstream of or within regulation of transcription by RNA polymerase II [direct assay: PMID 19796622]
- Eomes acts causally upstream of or within neurogenesis [mutant phenotype: PMID 18794345]
- Eomes acts causally upstream of or within type II interferon production [direct assay: PMID 20399120]
- Eomes acts causally upstream of or within cell differentiation (occurs in trophectoderm; results in acquisition of features of trophoblast cell) [mutant phenotype: PMID 15788452]
- Eomes acts causally upstream of or within stem cell population maintenance (acts on population of trophoblast cell) [mutant phenotype: PMID 20176728]
- Eomes acts causally upstream of or within neuron differentiation [mutant phenotype: PMID 18794345]
- Eomes acts causally upstream of or within mesoderm formation (results in formation of anatomical entity embryo mesoderm) [mutant phenotype: PMID 10716450]
- Eomes acts causally upstream of or within cardioblast differentiation [mutant phenotype: PMID 21822279]
- Eomes acts causally upstream of or within skeletal muscle cell differentiation [mutant phenotype: PMID 22147266]
- Eomes acts causally upstream of or within olfactory bulb development [mutant phenotype: PMID 19435790]
- Eomes acts causally upstream of or within endoderm formation [mutant phenotype: PMID 21822279]
- Eomes acts causally upstream of or within blastocyst development (results in development of trophectoderm) [mutant phenotype: PMID 15788452]
- Eomes acts causally upstream of or within cerebral cortex regionalization [mutant phenotype: PMID 23431145]
- Eomes acts causally upstream of or within regulation of gene expression [mutant phenotype: PMID 21245162]
- Eomes has sequence-specific DNA binding [sequence orthology: PMID 21245162]
Other statements:
- Eomes (located in intracellular anatomical structure (part of neuron)) [direct assay: PMID 16892058]
- Eomes (located in nucleus (part of 2-cell stage embryo)) [direct assay: PMID 15880683]
- Eomes (located in nucleus (part of 4-8 cell stage embryo)) [direct assay: PMID 15880683]
- Eomes (located in nucleus (part of embryo)) [direct assay: PMID 15880683]
- Eomes (located in nucleus (part of trophectodermal cell; part of polar trophectoderm)) [direct assay: PMID 15880683]
- Eomes (located in nucleus (part of unipolar brush cell)) [direct assay: PMID 16957075]
- Eomes (located in nucleus) [direct assay: PMID 23434913]